Relations between molecules in a Homo sapiens pathway from INOH.
The pairs below are inferred automatically from reactions and complexes. Any citations are for those, not for the pair itself. Where INOH names a whole class, such as kinases, every member is listed, tested or not.

Each of acceptor, isobutyryl-CoA, hydrogen donor, methacrylyl-CoA is consumed under control of ACAD11, ACADM, ACADS.
acceptor is used to produce hydrogen donor [PMID 423207, 1976062, 8301571, 14004224, 14257634, 15734728]; methacrylyl-CoA.
isobutyryl-CoA is used to produce hydrogen donor, methacrylyl-CoA.
hydrogen donor is used to produce acceptor [PMID 3107223, 3931955, 6406469, 9378846, 10027795, 11050152 and 4 more]; isobutyryl-CoA.
methacrylyl-CoA is used to produce acceptor, isobutyryl-CoA.
Each of ACAD11, ACADS controls production of acceptor, hydrogen donor, isobutyryl-CoA, methacrylyl-CoA.
ACADM controls production of acceptor, hydrogen donor, isobutyryl-CoA; methacrylyl-CoA [PMID 11013134].
acceptor reacts with isobutyryl-CoA.
hydrogen donor reacts with methacrylyl-CoA.

Genes (3): ACAD11, ACADM, ACADS
Small molecules (4): acceptor; hydrogen donor; isobutyryl-CoA; methacrylyl-CoA

Pathway: 2-Methyl-propanoyl-CoA + Acceptor = 2-Methylprop-2-enoyl-CoA + Reduced acceptor ( Valine,Leucine and Isoleucine degradation )